# IscR regulon

Organism: Haemophilus somnus 2336
Source: RegPrecise 3
Regulator type: Transcription factor
Regulation mode: activator (repressor)
Size: 10 genes in 3 operons
Method: comparative genomics reconstruction; positions are relative to the first gene's start codon

Regulated operons:
Operon nfuA
  Site: ATTCCTGATAATTTTACTCAAGTAT at -43 (score 6)
  nfuA (HSM_0510): NfuA Fe-S protein maturation
Operon iscR-iscS-iscU-iscA-hscB-hscA-fdx
  Site: GAAGTTGACTAATTTAGTAGGATTA at -65 (score 5.2)
  iscR (HSM_0153): Iron-sulfur cluster regulator IscR
  iscS (HSM_0154): Cysteine desulfurase (EC 2.8.1.7), IscS subfamily
  iscU (HSM_0155): Iron-sulfur cluster assembly scaffold protein IscU
  iscA (HSM_0156): Iron binding protein IscA for iron-sulfur cluster assembly
  hscB (HSM_0157): Chaperone protein HscB
  hscA (HSM_0158): Chaperone protein HscA
  fdx (HSM_0159): ferredoxin, 2Fe-2S type, ISC system
Operon erpA-yacL
  Site: AATCTTGAATGGTTTGGTTGGTTAT at -64 (score 5.3)
  erpA (HSM_1296): ErpA, essential respiratory protein A / probable iron binding protein from the HesB_IscA_SufA family
  yacL (HSM_1295): Conserved hypothetical protein

Biological process: Iron-sulfur cluster biogenesis
Effector: Iron-sulfur cluster redox state
Regulator family: Rrf2
Regulator locus tag: HSM_0153
Regulog: IscR - Pasteurellales
